L-tryptophan degradation via kynurenine pathway in Drosophila willistoni (Fruit fly)

Class: Amino-acid degradation

Sub-pathway: L-kynurenine from L-tryptophan
Step 1 of 2: Tryptophan 2,3-dioxygenase, gene v, UniProt B4MSH7, EC 1.13.11.11
  L-tryptophan + O2 = N-formyl-L-kynurenine [RHEA:24536]
  Cofactors: heme
  Evidence for the pathway: by sequence model
